Aspartate carbamoyltransferase (gene PYRB, UniProt A6LA97, HMDBP12576); also called Aspartate transcarbamylase, ATCase

Organism: Parabacteroides distasonis ATCC 8503
EC: 2.1.3.2
Domains: OTCace (PF00185), OTCace_N (PF02729)

Pathways:
Alanine, aspartate and glutamate metabolism (map00250); Biosynthesis of cofactors (map01240); Pyrimidine metabolism (map00240); UMP biosynthesis via de novo pathway

Associated metabolites:
Carbamoyl

Gene Ontology:
Biological process: cellular amino acid metabolic process; 'de novo' pyrimidine nucleobase biosynthetic process; 'de novo' UMP biosynthetic process
Molecular function: amino acid binding; aspartate carbamoyltransferase activity

References:
PMID 17579514